Complex: ECSCR-KDR receptor complex
Species: Homo sapiens
Database: CORUM
Description: The endothelial cell-specific chemotaxis receptor (ECSCR) forms a complex with KDR. Stimulation with VEGF165, but not with not VEGF121, transiently increases ECSCR-KDR complex formation.
Functions: vascular endothelial growth factor signaling pathway; vascular endothelial growth factor binding; regulation of angiogenesis; vascular endothelial growth factor receptor signaling pathway
Drugs: Formation of the ECSCR-KDR complex is blocked by the KDR tyrosine kinase inhibitor semaxanib (SU5416).
Cell line: HUVECs
Purification: anti bait coimmunoprecipitation; colocalization by immunostaining
Reference: PMID 23393131

Subunits (2):
- ECSCR (endothelial cell surface expressed chemotaxis and apoptosis regulator): Endothelial cell-specific chemotaxis regulator
- KDR (kinase insert domain receptor): Vascular endothelial growth factor receptor 2
